MNXR198329: 2,6-dioxo-6-phenylhexa-3-enoate benzoylhydrolase

Reaction: 2-keto-4-pentenoate + 2 H(+) + benzoate = HPK + H2O
Mass and charge balanced.
Compounds:
- 2-keto-4-pentenoate (MNXM1364413; seedM:cpd27712), C5H5O3, charge -1, SMILES C=CCC(=O)C(=O)[O-]
- H(+) (MNXM1; mnx:PROTON), H, charge 1, SMILES [H+]
- benzoate (MNXM217; chebi:16150), C7H5O2, charge -1, SMILES O=C([O-])C1=CC=CC=C1
- HPK (MNXM1371071; chebi:228828), C12H10O4, charge 0, SMILES O=C(O)C(=O)/C=C/CC(=O)C1=CC=CC=C1
- H2O (WATER; mnx:WATER), H2O, charge 0, SMILES [H]O[H]
EC numbers: 3.7.1.8 (2,6-dioxo-6-phenylhexa-3-enoate hydrolase)

The same reaction in each source database:
- ModelSEED rxn18912 (2,6-dioxo-6-phenylhexa-3-enoate benzoylhydrolase; 2,6-dioxo-6-phenylhexa-3-enoate hydrolase; 3.7.1.8-RXN.c; HOHPDA hydrolase): H2O + 2,6-Dioxo-6-phenylhexa-3-enoate = H+ + Benzoate + 2-keto-4-pentenoate
